Left side:
- (+)-artemisinic aldehyde [artemisinic aldehyde]: CHEBI:64688; formula C15H22O, charge 0; SMILES C=C(C=O)[C@@H]1CC[C@@H](C)[C@@H]2CCC(C)=C[C@@H]21
- reduced [NADPH--hemoprotein reductase]: GENERIC:11964; reactive part FMNH2 (CHEBI:57618)
- O2 [dioxygen]: CHEBI:15379; formula O2, charge 0; SMILES O=O
Right side:
- (+)-artemisinate: CHEBI:64782; formula C15H21O2, charge -1; SMILES C=C(C(=O)[O-])[C@@H]1CC[C@@H](C)[C@@H]2CCC(C)=C[C@@H]21
- oxidized [NADPH--hemoprotein reductase]: GENERIC:11965; reactive part FMN (CHEBI:58210)
- H2O [water]: CHEBI:15377; formula H2O, charge 0; SMILES O
- 2 x H(+) [hydron]: CHEBI:15378; formula H, charge 1; SMILES [H+]
Reaction SMILES (left to right): [H][C@@]12CCC(C)=C[C@]1([H])[C@H](C(=C)C=O)CC[C@H]2C.CC1=C(C)C=C2C(=C1)NC1=C(NC(=O)NC1=O)N2C[C@H](O)[C@H](O)[C@H](O)COP(=O)([O-])[O-].O=O>>[H][C@@]12CCC(C)=C[C@]1([H])[C@H](C(=C)C(=O)[O-])CC[C@H]2C.CC1=C(C)C=C2C(=C1)/N=C1/C(=O)[N-]C(=O)N=C1N2C[C@H](O)[C@H](O)[C@H](O)COP(=O)([O-])[O-].[H]O[H].[H+].[H+]
Status: approved, chemically balanced.

Literature: PMID:16612385, PMID:16458889

These participants make up RHEA:33011: (+)-artemisinic aldehyde + reduced [NADPH--hemoprotein reductase] + O2 = (+)-artemisinate + oxidized [NADPH--hemoprotein reductase] + H2O + 2 H(+)
Cross-references: MetaCyc RXN-12314; KEGG R10025
Comment: RHEA:33011 part of RHEA:32999.
